thiocyanate hydrolase (EC 3.5.5.8): catalytic mechanism

Thiocyanate hydrolase is a cobalt-containing metalloenzyme with a cysteine-sulphinic acid ligand that hydrolyses thiocyanate to carbonyl sulphide and ammonia. The enzyme from Thiobacillus thioparus catalyses the first step in the degradation of thiocyanate. Structural studies show all three chains to surround the active site, with positive side chains projecting towards the metal centre from each of them, stabilising the negatively charged substrate and product [PMID:17222425].
Reference protein: Thiocyanate hydrolase subunit gamma, scnC (O66188) of Thiobacillus thioparus; Thiocyanate hydrolase subunit alpha, scnA (O66187) of Thiobacillus thioparus; Thiocyanate hydrolase subunit beta, scnB (O66186) of Thiobacillus thioparus
Reaction: thiocyanate (CHEBI:18022) + 2 hydron (CHEBI:15378) + water (CHEBI:15377) => carbonyl sulfide (CHEBI:16573) + ammonium (CHEBI:28938)

Mechanism proposal 1 (rating 3 of 3): Tyr108 activates a water molecule towards nucleophilic attack on the Co(III) coordinated thiocyanate substrate. A proton is exchanged between the hydrolysis product and Tyr108C. Tautomerisation of the intermediate results in a carbonyl species. An internal proton transfer occurs. The hydroxyl present on Cys133 activates a water molecule to act as a nucleophile towards the thio-acid intermediate. The tetrahedral anion collapses resulting in concomitant release of ammonia and deprotonation of Cys133. An intermolecular elimination of hydroxide occurs, forming carbonyl sulfide.
Step 1. Crystallographic data suggests Co(III) forms a pentavalent coordination environment. The distal position is seen not to coordination to water, as is the case for the related enzyme Nitrile hydrolase, but instead binds the thiocyanate substrate via its nitrogen. The metal centre acts as a Lewis acid, increasing the electrophilic character of the bound thiocyanate [PMID:17222425]. Both Tyr108 and Cys133 have been identified as hydrolysis activating residues, although their precise roles are only partially characterised [PMID:17222425]. Tyr108 activates a water molecule towards nucleophilic attack on the Co(III) coordinated thiocyanate substrate.
Step 2. A proton is exchanged between the hydrolysis product and Tyr108C.
Step 3. Tautomerisation of the intermediate results in a carbonyl species.
Step 4. An internal proton transfer occurs.
Step 5. The post translation modified hydroxyl group at Cys133 is thought to behave as a general base towards the incoming water molecule. The enzyme is only active once hydroxylation has occurred at this position, and the existence of such a post translational modification has been hypothesised as a regulatory mechanism for enzyme activity [PMID:19785438]. Once activated, water acts as a nucleophile towards the thio-acid intermediate.
Step 6. The tetrahedral anion collapses resulting in concomitant release of ammonia and deprotonation of Cys133.
Step 7. An intermolecular elimination of hydroxide occurs, forming carbonyl sulfide. The protonation of the hydroxide by Tyr108 is inferred. Alternatively, these proton exchanges can occur with bulk water.
Chemical components: bimolecular nucleophilic addition, inferred reaction step, keto-enol tautomerisation, overall product formed, native state of enzyme regenerated, unimolecular elimination by the conjugate base, overall reactant used, intermediate formation, proton transfer
References: Structure of Thiocyanate Hydrolase: A New Nitrile Hydratase Family Protein with a Novel Five-coordinate Cobalt(III) Center (PMID:17222425); Structural Basis for Catalytic Activation of Thiocyanate Hydrolase Involving Metal-Ligated Cysteine Modification (PMID:19785438); Cloning of genes coding for the three subunits of thiocyanate hydrolase of Thiobacillus thioparus THI 115 and their evolutionary relationships to nitrile hydratase. (PMID:9573140); Enzymatic mechanism and biochemistry for cyanide degradation: A review (PMID:20004515)

Catalytic residues:
- Ser132 (Ser132 in PDB 2dd5 chain C, CATH 3.90.330.10), main-N: electrostatic stabiliser, metal ligand
- Cys133 (Cys133 in PDB 2dd5 chain C, CATH 3.90.330.10), main-N, Cso: activator, electrostatic stabiliser, hydrogen bond acceptor, hydrogen bond donor, metal ligand
- Cys128 (Cys128 in PDB 2dd5 chain C, CATH 3.90.330.10): activator, electrostatic stabiliser, metal ligand
- Ser132 (Ser132 in PDB 2dd5 chain C, CATH 3.90.330.10): activator, electrostatic stabiliser, metal ligand
- Tyr108 (Tyr108 in PDB 2dd5 chain B, CATH 1.10.472.20): hydrogen bond acceptor, hydrogen bond donor, proton acceptor, proton donor
- Cys133 (Cys133 in PDB 2dd5 chain C, CATH 3.90.330.10), ptm, Cso: electrostatic stabiliser, metal ligand, proton acceptor
- Cys131 (Cys131 in PDB 2dd5 chain C, CATH 3.90.330.10), ptm, Csd: electrostatic stabiliser, metal ligand
